TAPBP (TAP binding protein (tapasin))
Signalling relations curated in SPIKE. Organism: Homo sapiens.

Interacts with: PDIA3 (IP) [PMID 17170699]; TAP1 (Y2H) [PMID 12213826, 17145710]; TAP2 (Y2H) [PMID 12213826, 16828748, 17145710]; COPB1 (IP) [PMID 16713569]